# neuronal vesicle trafficking-associated protein 2
KEGG ortholog K26677
Symbol: NSG2

Functional classification
- KEGG Orthology (KO) > Brite Hierarchies > Protein families: genetic information processing > Membrane trafficking
- Membrane trafficking > Endosome - Lysosome transport > Rab GTPases and associated proteins > Rab associated proteins

Genes in model organisms
- Homo sapiens (human): NSG2
- Mus musculus (house mouse): Nsg2
- Rattus norvegicus (rat): Nsg2
- Danio rerio (zebrafish): nsg2

Cross-references
- GO: 0032051

References
- Chander P et al. Neuron-Specific Gene 2 (NSG2) Encodes an AMPA Receptor Interacting Protein That Modulates Excitatory Neurotransmission. eNeuro 6:eN-NWR-0292-18 (2019) PMID:30680309
